Working model of the impact of AMOTL2 on the type I IFN signaling pathway
Identification of AMOTL2 as an antiviral factor that enhances the human type I interferon response against Zika virus. Alexandra C. Willcox, et al. Proc Natl Acad Sci U S A. 2025 Sep 2;122(36). PMC12435272, F7

Working model of the impact of AMOTL2 on the type I IFN signaling pathway. (A) With endogenous expression levels of AMOTL2, basal unphosphorylated STAT1 levels are low, and STAT1 activation occurs normally following IFN-β treatment. ISG transcription is high, and ZIKV replication is better controlled. (B) AMOTL2 knockout results in high basal levels of unphosphorylated STAT1. Upon IFN treatment, the cell exhibits reduced STAT1 phosphorylation and nuclear translocation and low ISG transcription, consistent with increased ZIKV replication

Text mining of the figure suggests these Homo sapiens genes: STAT1, AMOTL2, IRF9, IFNAR1, IFNAR2, STAT2
